# PRKACA

Organism: guinea pig
Source: PhosphoSitePlus kinase-substrate dataset
Notation: residue and position, then seven residues on each side, with modifiable residues in lower case

Substrates (1):
- CACNA1C: S1574 VACKRLVsMNMPLNS in GPHH (in vivo and in vitro, human kinase); S1574 VACKRLVsMNMPLNS in GPHH (in vitro, pig kinase); S1699 PEIRRAIsGDLTAEE in CAC1F_C (in vitro, pig kinase); S1626 KKIWKRTsMKLLDQV in Ca_chan_IQ (in vitro, pig kinase)
